Ntrk2
Mus musculus, iPTMnet

Note: the organism is that of the substrates

Substrates (phosphorylation sites) (1):
- Ntrk2 (neurotrophic tyrosine kinase, receptor, type 2): Y515 (SIGNOR); Y701 (SIGNOR); Y705 (SIGNOR); Y706 (SIGNOR); Y816 (SIGNOR); PMID 10533983
